Participants:
- a guanosine in miRNA: GENERIC:15588; reactive part GMP residue (CHEBI:74269)
- S-adenosyl-L-methionine [S-adenosyl-L-methionine zwitterion]: CHEBI:59789; formula C15H23N6O5S, charge 1; SMILES C[S+](CC[C@H]([NH3+])C(=O)[O-])C[C@H]1O[C@@H](n2cnc3c(N)ncnc32)[C@H](O)[C@@H]1O
- an N(7)-methylguanosine in miRNA: GENERIC:15587; reactive part N(7)-methylguanosine 5'-phosphate residue (CHEBI:74480)
- S-adenosyl-L-homocysteine [S-adenosyl-L-homocysteine zwitterion]: CHEBI:57856; formula C14H20N6O5S, charge 0; SMILES Nc1ncnc2c1ncn2[C@@H]1O[C@H](CSCC[C@H]([NH3+])C(=O)[O-])[C@@H](O)[C@H]1O
Reaction SMILES (left to right): *O[C@H]1[C@@H](O)[C@H](N2C=NC3=C2N=C(N)NC3=O)O[C@@H]1COP(*)(=O)[O-].C[S+](CC[C@H]([NH3+])C(=O)[O-])C[C@H]1O[C@@H](N2C=NC3=C2N=CN=C3N)[C@H](O)[C@@H]1O>>*O[C@H]1[C@@H](O)[C@H](N2C=[N+](C)C3=C2N=C(N)NC3=O)O[C@@H]1COP(*)(=O)[O-].NC1=NC=NC2=C1N=CN2[C@@H]1O[C@H](CSCC[C@H]([NH3+])C(=O)[O-])[C@@H](O)[C@H]1O
Status: approved, chemically balanced.

Enzymes curated in Swiss-Prot (7 proteins, 6 organisms):
- Homo sapiens (Human): METTL1, tRNA (guanine-N(7)-)-methyltransferase (Q9UBP6; physiological direction left-to-right; experimental; PMID:31031083)
- Bos taurus (Bovine): METTL1, tRNA (guanine-N(7)-)-methyltransferase (Q2YDF1; physiological direction left-to-right; by sequence model)
- Danio rerio (Zebrafish) (Brachydanio rerio): mettl1, tRNA (guanine-N(7)-)-methyltransferase (Q5XJ57; physiological direction left-to-right; by sequence model)
- Mus musculus (Mouse): Mettl1, tRNA (guanine-N(7)-)-methyltransferase (Q9Z120; physiological direction left-to-right; by sequence model)
- Xenopus laevis (African clawed frog): mettl1, tRNA (guanine-N(7)-)-methyltransferase (Q6NU94; physiological direction left-to-right; by sequence model)
- Xenopus tropicalis (Western clawed frog) (Silurana tropicalis): mettl1-B, tRNA (guanine-N(7)-)-methyltransferase B (A9UMM1; physiological direction left-to-right; by sequence model); mettl1-A, tRNA (guanine-N(7)-)-methyltransferase A (Q28H76; physiological direction left-to-right; by sequence model)

Literature: PMID:31031083

These participants make up RHEA:60512: a guanosine in miRNA + S-adenosyl-L-methionine = an N(7)-methylguanosine in miRNA + S-adenosyl-L-homocysteine
Specific form of: a guanosine in RNA + S-adenosyl-L-methionine = an N(7)-methylguanosine in RNA + S-adenosyl-L-homocysteine (RHEA:60164)
